MNXR132932: reaction in the MetaNetX namespace

Reaction: Pyridine-2-aldoxime (MNXM168943) = 2-cyanopyridine (MNXM34972) + H2O (WATER)
Mass and charge balanced.
EC numbers: 4.99.1.5 (Transferred entry: 4.8.1.2)

The same reaction in each source database:
- SABIO-RK 6765: Pyridine-2-aldoxime = H2O + 2-Cyanopyridine
